Organism: Streptococcus agalactiae serotype Ia (strain ATCC 27591 / A909 / CDC SS700)

Member: Lipoprotein signal peptidase, gene lspA (SAK_1399), UniProt Q3K0E6, EC 3.4.23.36
  Release of signal peptides from bacterial membrane prolipoproteins. Hydrolyzes -Xaa-Yaa-Zaa-|-(S,diacylglyceryl)Cys-, in which Xaa is hydrophobic (preferably Leu), and Yaa (Ala or Ser) and Zaa (Gly or Ala) have small, neutral side chains.
  Location: Cell membrane; Multi-pass membrane protein
  Evidence for the pathway: by sequence model

Pathway: lipoprotein biosynthesis (signal peptide cleavage) (protein modification) in Streptococcus agalactiae serotype Ia (strain ATCC 27591 / A909 / CDC SS700).
